CNR2 (Homo sapiens): relations recorded in PhosphoSitePlus

CNR2 has its phosphorylation controlled by MLKL [PMID 10400664, 23749302, 36448459].